CENPE: pathway-derived functional interactions
Reactome functional interaction network. Organism: Homo sapiens.

CENPE is acted on by [activation, catalysis, same complex, shared input] PLK1.
CENPE is acted on by [catalysis] CCNB1, CCNB2, CDK1, ESPL1.
CENPE is functionally linked, without direction, to [same complex, same reaction, shared input] CDC42, DIAPH2.
CENPE is functionally linked, without direction, to [same complex, shared input] ACTR10, ACTR1A, AHCTF1, ARCN1, AURKB, B9D2, BIRC5, BUB1, BUB1B, BUB3, CAPZA1, CAPZA2, CAPZA3, CAPZB, CDC20, CDCA5, CDCA8, CENPA, CENPC, CENPF, CENPH, CENPI, CENPK, CENPL, CENPM, CENPN, CENPO, CENPP, CENPQ, CENPS, CENPT, CENPU, CKAP5, CLASP1, CLASP2, CLIP1, COPA, COPB1, COPB2, COPE, COPG1, COPG2, COPZ1, COPZ2, DCTN1, DCTN2, DCTN3, DCTN4, DCTN5, DCTN6, DSN1, DYNC1H1, DYNC1I1, DYNC1I2, DYNC1LI1, DYNC1LI2, DYNLL1, DYNLL2, EML4, ERCC6L, INCENP, ITGB3BP, KDELR1, KDELR2, KDELR3, KIF18A, KIF2A, KIF2B, KIF2C, KNL1, KNTC1, MAD1L1, MAD2L1, MAPRE1, MIS12, NDC80, NDE1, NDEL1, NSL1, NUDC, NUF2, NUP107, NUP133, NUP160, NUP37, NUP43, NUP85, NUP98, PAFAH1B1, PDS5A, PDS5B, PMF1, PPP1CC, RAB1B, RAD21, RANBP2, RANGAP1, RCC2, RPS27, SEC13, SEC22B, SEH1L, SGO1, SGO2, SKA1, SKA2, SMC1A, SMC3, SPC24, SPC25, SPDL1, STAG1, STAG2, SURF4, TAOK1, TMED10, TMED2, TMED3, TMED7, TMED9, WAPL, XPO1, ZW10, ZWILCH, ZWINT.
CENPE is functionally linked, without direction, to [shared input] ACTR1B, BNIP1, HLA-DPA1, HLA-DPB1, HLA-DQA1, HLA-DQA2, HLA-DQB1, HLA-DQB2, HLA-DRA, HLA-DRB1, HLA-DRB3, HLA-DRB4, HLA-DRB5, NBAS, OSBPL1A, RAB7A, RILP, RINT1, SPTBN2, STX18, USE1.